UDP-glucuronosyltransferase 1-9 (gene UGT1A9, UniProt O60656, HMDBP00484, locus 2q37); also called UDP-glucuronosyltransferase 1-I, UDP-glucuronosyltransferase 1A9, UDPGT 1-9, UGT-1I, UGT1*9, UGT1-09, UGT1.9, UGT1I, lugP4

Organism: Homo sapiens
Type: enzyme
EC: 2.4.1.17
Location: Endoplasmic reticulum membrane; Microsome; Single-pass membrane protein (Potential)
General function: Involved in transferase activity, transferring hexosyl groups
Specific function: UDPGT is of major importance in the conjugation and subsequent elimination of potentially toxic xenobiotics and endogenous compounds. This isoform has specificity for phenols.
Domains: UDPGT (PF00201)

Reactions:
Uridine diphosphate glucuronic acid + acceptor = Uridine 5'-diphosphate + acceptor beta-D-glucuronoside (experimental data)
reaction R01383 (experimental data)
reaction R02358 (experimental data)
reaction R02389 (experimental data)
reaction R02478 (experimental data)
reaction R02502 (experimental data)
all-trans-Retinoic acid + Uridine diphosphate glucuronic acid = Retinoyl b-glucuronide + Uridine 5'-diphosphate (experimental data; R02902)
Estradiol + Uridine diphosphate glucuronic acid = 17-beta-Estradiol-3-glucuronide + Uridine 5'-diphosphate (experimental data; R03091)
reaction R04352 (experimental data)
2-Methoxyestrone + Uridine diphosphate glucuronic acid = 2-Methoxyestrone 3-glucuronide + Uridine 5'-diphosphate (experimental data; R04353)
reaction R04354 (experimental data)
reaction R04683 (experimental data)
reaction R07106 (experimental data)
reaction R08259 (experimental data)
reaction R08261 (experimental data)
reaction R08262 (experimental data)
reaction R08263 (experimental data)
reaction R08615 (experimental data)
reaction R09426 (experimental data)
4-(Methylnitrosamino)-1-(3-pyridyl)-1-butanol + Uridine diphosphate glucuronic acid = NNAL-N-glucuronide + Uridine 5'-diphosphate (experimental data; R09427)
Uridine diphosphate glucuronic acid + Acceptor = Uridine 5'-diphosphate + Acceptor beta-D-glucuronoside (experimental data; R09428)

Associated metabolites:
Valproic acid glucuronide (PMID 12732356); Nicotine glucuronide (PMID 14570768); 2-Methoxyestrone 3-glucuronide; Estrone glucuronide; 17-beta-Estradiol-3-glucuronide; Acetaminophen glucuronide (PMID 11714888); 17-beta-Estradiol glucuronide; Pregnanediol 3-O-glucuronide; 17-alpha-Estradiol-3-glucuronide; Ethyl glucuronide (PMID 16139098); Ketoprofen glucuronide (PMID 15843492); Estriol-3-glucuronide; Retinyl beta-glucuronide (PMID 8600986); Ibuprofen glucuronide (PMID 15843492); 3-alpha,20-alpha-Dihydroxy-5-beta-pregnane 3-glucuronide; Estriol 3-sulfate 16-glucuronide; 11-Hydroxyprogesterone 11-glucuronide; 2-Methoxyestrone; Androsterone; Bilirubin; Estrone; Estradiol; Estriol; Testosterone; Uridine 5'-diphosphate; 2-Methoxyestradiol; Etiocholanolone; 3-Methoxy-4-hydroxyphenylglycol glucuronide; Uridine diphosphate glucuronic acid; Cotinine glucuronide; trans-3-Hydroxycotinine glucuronide; all-trans-Retinoic acid; Isovalerylglucuronide; Lithocholate 3-O-glucuronide; Cholic acid glucuronide; Glycochenodeoxycholic acid 3-glucuronide; Deoxycholic acid 3-glucuronide; Androsterone glucuronide; Testosterone sulfate; Retinoyl b-glucuronide; Testosterone glucuronide; Bilirubin diglucuronide; Etiocholanolone glucuronide; Codeine; 5-alpha-Dihydrotestosterone glucuronide; 2-Methoxy-estradiol-17b 3-glucuronide; Estriol-16-Glucuronide; 1-Salicylate glucuronide; 4-Hydroxyandrostenedione glucuronide; Indoxyl glucuronide; Cortolone-3-glucuronide; 3,17-Androstanediol glucuronide; Phenethylamine glucuronide; Benzoyl glucuronide (Benzoic acid); Thyroxine glucuronide; Dehydroisoandrosterone 3-glucuronide; Tyramine glucuronide; Dopamine glucuronide; Cholesterol glucuronide; Palmitoyl glucuronide; Bilirubin glucuronide; Estriol-17-glucuronide; Epinephrine glucuronide; 6-Dehydrotestosterone glucuronide; 11-Oxo-androsterone glucuronide; 3-alpha-Androstanediol glucuronide; Dextrorphan O-glucuronide; 25-Hydroxyvitamin D2-25-glucuronide; Vitamin D2 3-glucuronide; Aldosterone 18-glucuronide; Triiodothyronine glucuronide; Octanoylglucuronide; Dehydroepiandrosterone 3-glucuronide; 2-Phenylethanol glucuronide; 11-beta-Hydroxyandrosterone-3-glucuronide; 15-Hydroxynorandrostene-3,17-dione glucuronide; Cholestane-3,7,12,25-tetrol-3-glucuronide; Tetrahydroaldosterone-3-glucuronide; 17-Hydroxyandrostane-3-glucuronide; 25-Hydroxyvitamin D2 25-(beta-glucuronide); (23S)-23,25-dihdroxy-24-oxovitamine D3 23-(beta-glucuronide); 6-Hydroxy-5-methoxyindole glucuronide; 5-Hydroxy-6-methoxyindole glucuronide; 3-alpha-hydroxy-5-alpha-androstane-17-one 3-D-glucuronide; Hydroxycotinine (PMID 15470160); Entacapone; 4-ene-Valproic acid (PMID 19515014); Sorafenib (PMID 20706860, 19733976, 19228077); Haloperidol (PMID 19515014); Mycophenolate mofetil (PMID 15470161); Flurbiprofen (PMID 19515014); Nateglinide (PMID 19515014); Hydroxyzileuton (PMID 19515014); Irinotecan (PMID 9342501); 4-Hydroxypropofol (PMID 19515014, 18816295); Mycophenolic acid (PMID 21123165, 15470161); Lumiracoxib (PMID 19515014); Niflumic Acid (PMID 16278927); D-Glucuronic acid; Chondroitin sulfate; Galactaric acid; Chondroitin 4-sulfate; Glucaric acid; Heparan sulfate; Heparin; Hyaluronic acid; (3a,5b)-24-oxo-24-[(2-sulfoethyl)amino]cholan-3-yl-b-D-Glucopyranosiduronic acid; (3a,5b,7a)-23-Carboxy-7-hydroxy-24-norcholan-3-yl-b-D-Glucopyranosiduronic acid; (3a,5b,7a,12a)-24-[(carboxymethyl)amino]-1,12-dihydroxy-24-oxocholan-3-yl-b-D-Glucopyranosiduronic acid; Galacturonic acid; Iduronic acid; Pectic acid; Pectin; D-Glucuronic acid 1-phosphate; Estradiol-17alpha 3-D-glucuronoside; 17-beta-estradiol 3-sulfate-17-(beta-D-glucuronide); 2,8-Dihydroxyquinoline-beta-D-glucuronide; p-Cresol glucuronide; UDP-D-galacturonic acid; UDP-L-iduronate; Losartan N2-glucuronide; Ardeparin; Fondaparinux sodium; Quercetin 3-O-glucuronide; Quercetin-4'-glucuronide; Betavulgaroside I; Amaranthin; Kaempferol 3-glucuronide; 2-O-(4-O-Methyl-a-D-glucopyranuronosyl)-D-xylose; Xanthan; Acaciabiuronic acid; Alginic acid; Camelliasaponin A1; Camelliasaponin A2; Durupcoside B; Durupcoside A; Elatoside I; Achyranthoside D; Achyranthoside C; Betavulgaroside IV; Calenduloside H; Tuberoside B (Ullucus tuberosus); Kudzusaponin SA4; Jaceidin 4'-glucuronide; Sandosaponin B; Sandosaponin A; Lablaboside D; Lablaboside E; Lablaboside F; Melilotussaponin O1; N2-Galacturonyl-L-lysine; N6-Galacturonyl-L-lysine; Silenoside A; Silenoside B; Silenoside C; 2,2,2-Trichloroethanol; Trichloroethanol glucuronide; SN-38; SN38 glucuronide; Codeine-6-glucuronide; Morphine; Morphine-3-glucuronide; Morphine-6-glucuronide; Water; 4-(Methylnitrosamino)-1-(3-pyridyl)-1-butanol; 4-(Methylnitrosamino)-1-(3-pyridyl)-1-butanol glucuronide; NNAL-N-glucuronide

Pathways:
Acetaminophen Metabolism Pathway (SMP00640); Artemether Metabolism Pathway (SMP00651); Ascorbate and aldarate metabolism (map00053); Chemical carcinogenesis - DNA adducts (map05204); Drug metabolism - cytochrome P450 (map00982); Drug metabolism - other enzymes (map00983); Ibuprofen Action Pathway (SMP00086); Ibuprofen Metabolism Pathway (SMP00590); Irinotecan Action Pathway (SMP00433); Irinotecan Metabolism Pathway (SMP00600); Metabolism of xenobiotics by cytochrome P450 (map00980); Mycophenolic Acid Metabolism Pathway (SMP00652); Nicotine Action Pathway (SMP00431); Nicotine Metabolism Pathway (SMP00628); Pentose and glucuronate interconversions (map00040); Phenytoin (Antiarrhythmic) Action Pathway (SMP00327); Porphyrin and chlorophyll metabolism (map00860); Retinol metabolism (map00830); Sorafenib Metabolism Pathway (SMP00648); Starch and sucrose metabolism (map00500); Steroid hormone biosynthesis (map00140)

Gene Ontology:
Biological process: negative regulation of fatty acid metabolic process; xenobiotic glucuronidation; flavonoid glucuronidation; flavone metabolic process; retinoic acid metabolic process; drug metabolic process
Cellular component: integral to membrane; endoplasmic reticulum membrane
Function: transferase activity; catalytic activity; transferase activity, transferring glycosyl groups; transferase activity, transferring hexosyl groups
Molecular function: retinoic acid binding; enzyme inhibitor activity; enzyme binding; glucuronosyltransferase activity
Process: metabolic process

References:
PMID 15489334, PMID 16959974, PMID 11434514, PMID 19204906, PMID 1910331